# Melatonin signalling
Organism: Mus musculus
Source: CellChatDB v2

Ligand -> receptor pairs (+ joins subunits):
- Melatonin (made or released through Asmt) -> Mtnr1a (non-protein signaling; PMID 26484897)
- Melatonin (made or released through Asmt) -> Mtnr1b (non-protein signaling; PMID 26484897)

Ligand-side genes: Asmt (Acetylserotonin O-methyltransferase)
Receptor genes: Mtnr1a (Melatonin receptor type 1A); Mtnr1b (Melatonin receptor type 1B)